Pathway: Secondary metabolite biosynthesis
Organism: Penicillium janthinellum (Penicillium vitale)

Class: Secondary metabolite biosynthesis

Member: Terpene cyclase janA, gene janA, UniProt A0A0E3D8M3, EC 5.4.99.-
  Location: Membrane; Multi-pass membrane protein
  Function: Terpene cyclase; part of the gene cluster that mediates the biosynthesis of the indole diterpenes janthitremanes such as shearinine K or shearinine A (PubMed:26213965, PubMed:40308950). Within the pathway, janA catalyzes tetrahydropyran (THP) ring formation and converts the 30,40-epoxyemindole SB intermediate into paspaline (PubMed:40308950). The geranylgeranyl diphosphate (GGPP) synthase janG catalyzes the first step in janthitremane biosynthesis via conversion of farnesyl pyrophosphate and isopentyl pyrophosphate into geranylgeranyl pyrophosphate (GGPP). Condensation of indole-3-glycerol phosphate with GGPP by the prenyl transferase janC then forms 3-geranylgeranylindole (3-GGI). The FAD-dependent monooxygenase janM performs epoxidation of 3-GGI to yield 13,14-epoxy-3-GGI. The terpene cyclase janB then produces emindole SB via cyclization of 13,14-epoxy-3-GGI which is further epoxidated by janM to yield 30,40-epoxyemindole SB. The terpene cyclase janA then catalyzes tetrahydropyran (THP) ring formation to form paspaline. Paspaline is subsequently converted to 13-desoxypaxilline by the cytochrome P450 monooxygenase janP, via beta-PC-M6 in a series of alpha-face oxidations. The cytochrome P450 monooxygenase janQ then carries out sequential beta-face oxidation steps of 13-desoxypaxilline to form paspalinine. The indole diterpene prenyltransferase janD then converts paspalinine into shearinine K which is substrate of FAD-linked oxidoreductase janO for oxidation and cyclization to generate shearinine A. Finally, shearinine A is converted to shearinine D by the cytochrome P450 monooxygenase janJ (Probable).
  Evidence for the pathway: experimental (PMID:40308950)
Member: Terpene cyclase janB, gene janB, UniProt A0A0E3D8Q2, EC 4.2.3.-
  Location: Membrane; Multi-pass membrane protein
  Function: Terpene cyclase; part of the gene cluster that mediates the biosynthesis of the indole diterpenes janthitremanes such as shearinine K or shearinine A (PubMed:26213965). Within the pathway, janB catalyzes the cyclization of 13,14-epoxy-3-GGI to produce the emindole SB intermediate (By similarity). The geranylgeranyl diphosphate (GGPP) synthase janG catalyzes the first step in janthitremane biosynthesis via conversion of farnesyl pyrophosphate and isopentyl pyrophosphate into geranylgeranyl pyrophosphate (GGPP). Condensation of indole-3-glycerol phosphate with GGPP by the prenyl transferase janC then forms 3-geranylgeranylindole (3-GGI). The FAD-dependent monooxygenase janM performs epoxidation of 3-GGI to yield 13,14-epoxy-3-GGI. The terpene cyclase janB then produces emindole SB via cyclization of 13,14-epoxy-3-GGI which is further epoxidated by janM to yield 30,40-epoxyemindole SB. The terpene cyclase janA then catalyzes tetrahydropyran (THP) ring formation to form paspaline. Paspaline is subsequently converted to 13-desoxypaxilline by the cytochrome P450 monooxygenase janP, via beta-PC-M6 in a series of alpha-face oxidations. The cytochrome P450 monooxygenase janQ then carries out sequential beta-face oxidation steps of 13-desoxypaxilline to form paspalinine. The indole diterpene prenyltransferase janD then converts paspalinine into shearinine K which is substrate of FAD-linked oxidoreductase janO for oxidation and cyclization to generate shearinine A. Finally, shearinine A is converted to shearinine D by the cytochrome P450 monooxygenase janJ (Probable).
  Evidence for the pathway: experimental (PMID:26213965)
Member: Prenyl transferase janC, gene janC, UniProt A0A0E3D8L3, EC 2.5.1.-
  Location: Membrane; Single-pass membrane protein
  Function: Prenyl transferase; part of the gene cluster that mediates the biosynthesis of the indole diterpenes janthitremanes such as shearinine K or shearinine A (PubMed:26213965). Within the pathway, janC is responsible of the condensation of indole-3-glycerol phosphate with geranylgeranyl diphosphate (GGPP) to produce 3-geranylgeranylindole (3-GGI) (By similarity). The geranylgeranyl diphosphate (GGPP) synthase janG catalyzes the first step in janthitremane biosynthesis via conversion of farnesyl pyrophosphate and isopentyl pyrophosphate into geranylgeranyl pyrophosphate (GGPP). Condensation of indole-3-glycerol phosphate with GGPP by the prenyl transferase janC then forms 3-geranylgeranylindole (3-GGI). The FAD-dependent monooxygenase janM performs epoxidation of 3-GGI to yield 13,14-epoxy-3-GGI. The terpene cyclase janB then produces emindole SB via cyclization of 13,14-epoxy-3-GGI which is further epoxidated by janM to yield 30,40-epoxyemindole SB. The terpene cyclase janA then catalyzes tetrahydropyran (THP) ring formation to form paspaline. Paspaline is subsequently converted to 13-desoxypaxilline by the cytochrome P450 monooxygenase janP, via beta-PC-M6 in a series of alpha-face oxidations. The cytochrome P450 monooxygenase janQ then carries out sequential beta-face oxidation steps of 13-desoxypaxilline to form paspalinine. The indole diterpene prenyltransferase janD then converts paspalinine into shearinine K which is substrate of FAD-linked oxidoreductase janO for oxidation and cyclization to generate shearinine A. Finally, shearinine A is converted to shearinine D by the cytochrome P450 monooxygenase janJ (Probable).
  Evidence for the pathway: curator inference (PMID:26213965)
Member: Indole diterpene prenyltransferase janD, gene janD, UniProt A0A0E3D8M5, EC 2.5.1.-
  Function: Indole diterpene prenyltransferase; part of the gene cluster that mediates the biosynthesis of the indole diterpenes janthitremanes such as shearinine K or shearinine A (PubMed:26213965). Within the pathway, janD catalyzes diprenylation of paspalinine to yield shearinine K (PubMed:26213965, PubMed:27632559). The geranylgeranyl diphosphate (GGPP) synthase janG catalyzes the first step in janthitremane biosynthesis via conversion of farnesyl pyrophosphate and isopentyl pyrophosphate into geranylgeranyl pyrophosphate (GGPP). Condensation of indole-3-glycerol phosphate with GGPP by the prenyl transferase janC then forms 3-geranylgeranylindole (3-GGI). The FAD-dependent monooxygenase janM performs epoxidation of 3-GGI to yield 13,14-epoxy-3-GGI. The terpene cyclase janB then produces emindole SB via cyclization of 13,14-epoxy-3-GGI which is further epoxidated by janM to yield 30,40-epoxyemindole SB. The terpene cyclase janA then catalyzes tetrahydropyran (THP) ring formation to form paspaline. Paspaline is subsequently converted to 13-desoxypaxilline by the cytochrome P450 monooxygenase janP, via beta-PC-M6 in a series of alpha-face oxidations. The cytochrome P450 monooxygenase janQ then carries out sequential beta-face oxidation steps of 13-desoxypaxilline to form paspalinine. The indole diterpene prenyltransferase janD then converts paspalinine into shearinine K which is substrate of FAD-linked oxidoreductase janO for oxidation and cyclization to generate shearinine A. Finally, shearinine A is converted to shearinine D by the cytochrome P450 monooxygenase janJ (Probable).
  Evidence for the pathway: experimental (PMID:26213965, PMID:27632559)
Member: Geranylgeranyl pyrophosphate synthase janG, gene janG, UniProt A0A0E3D8M9, EC 2.5.1.-, 2.5.1.1, 2.5.1.29, 2.5.1.10
  isopentenyl diphosphate + dimethylallyl diphosphate = (2E)-geranyl diphosphate + diphosphate [RHEA:22408]
  isopentenyl diphosphate + (2E)-geranyl diphosphate = (2E,6E)-farnesyl diphosphate + diphosphate [RHEA:19361]
  isopentenyl diphosphate + (2E,6E)-farnesyl diphosphate = (2E,6E,10E)-geranylgeranyl diphosphate + diphosphate [RHEA:17653]
  Cofactors: Mg(2+)
  Evidence for the pathway: experimental (PMID:26213965)
Member: Cytochrome P450 monooxygenase janJ, gene janJ, UniProt A0A0E3D8N3, EC 1.-.-.-
  Cofactors: heme
  Location: Membrane; Single-pass membrane protein
  Function: Cytochrome P450 monooxygenase; part of the gene cluster that mediates the biosynthesis of the indole diterpenes janthitremanes such as shearinine K or shearinine A (PubMed:26213965). Within the pathway, janJ catalyzes the hydroxylation of shearinine A to produce shearinine D (PubMed:27632559). The geranylgeranyl diphosphate (GGPP) synthase janG catalyzes the first step in janthitremane biosynthesis via conversion of farnesyl pyrophosphate and isopentyl pyrophosphate into geranylgeranyl pyrophosphate (GGPP). Condensation of indole-3-glycerol phosphate with GGPP by the prenyl transferase janC then forms 3-geranylgeranylindole (3-GGI). The FAD-dependent monooxygenase janM performs epoxidation of 3-GGI to yield 13,14-epoxy-3-GGI. The terpene cyclase janB then produces emindole SB via cyclization of 13,14-epoxy-3-GGI which is further epoxidated by janM to yield 30,40-epoxyemindole SB. The terpene cyclase janA then catalyzes tetrahydropyran (THP) ring formation to form paspaline. Paspaline is subsequently converted to 13-desoxypaxilline by the cytochrome P450 monooxygenase janP, via beta-PC-M6 in a series of alpha-face oxidations. The cytochrome P450 monooxygenase janQ then carries out sequential beta-face oxidation steps of 13-desoxypaxilline to form paspalinine. The indole diterpene prenyltransferase janD then converts paspalinine into shearinine K which is substrate of FAD-linked oxidoreductase janO for oxidation and cyclization to generate shearinine A. Finally, shearinine A is converted to shearinine D by the cytochrome P450 monooxygenase janJ (Probable).
  Evidence for the pathway: experimental (PMID:27632559)
Member: FAD-dependent monooxygenase janM, gene janM, UniProt A0A0E3D8L5, EC 1.-.-.-
  Cofactors: FAD
  Location: Membrane; Multi-pass membrane protein
  Function: FAD-dependent monooxygenase; part of the gene cluster that mediates the biosynthesis of the indole diterpenes janthitremanes such as shearinine K or shearinine A (PubMed:26213965). Within the pathway, janM catalyzes two epodixation steps, the first one converting 3-geranylgeranylindole (3-GGI) into 13,14-epoxy-3-GGI and the second one converting emindole SB into 30,40-epoxyemindole SB (By similarity). The geranylgeranyl diphosphate (GGPP) synthase janG catalyzes the first step in janthitremane biosynthesis via conversion of farnesyl pyrophosphate and isopentyl pyrophosphate into geranylgeranyl pyrophosphate (GGPP). Condensation of indole-3-glycerol phosphate with GGPP by the prenyl transferase janC then forms 3-geranylgeranylindole (3-GGI). The FAD-dependent monooxygenase janM performs epoxidation of 3-GGI to yield 13,14-epoxy-3-GGI. The terpene cyclase janB then produces emindole SB via cyclization of 13,14-epoxy-3-GGI which is further epoxidated by janM to yield 30,40-epoxyemindole SB. The terpene cyclase janA then catalyzes tetrahydropyran (THP) ring formation to form paspaline. Paspaline is subsequently converted to 13-desoxypaxilline by the cytochrome P450 monooxygenase janP, via beta-PC-M6 in a series of alpha-face oxidations. The cytochrome P450 monooxygenase janQ then carries out sequential beta-face oxidation steps of 13-desoxypaxilline to form paspalinine. The indole diterpene prenyltransferase janD then converts paspalinine into shearinine K which is substrate of FAD-linked oxidoreductase janO for oxidation and cyclization to generate shearinine A. Finally, shearinine A is converted to shearinine D by the cytochrome P450 monooxygenase janJ (Probable).
  Evidence for the pathway: experimental (PMID:26213965)
Member: FAD-linked oxidoreductase janO, gene janO, UniProt A0A0E3D8N0, EC 1.1.1.-
  Cofactors: FAD
  Function: FAD-linked oxidoreductase; part of the gene cluster that mediates the biosynthesis of the indole diterpenes janthitremanes such as shearinine K or shearinine A (PubMed:26213965). Within the pathway, janO catalyzes sequential oxidations to convert the diprenylated shearinine K into shearinine A (PubMed:27632559). The geranylgeranyl diphosphate (GGPP) synthase janG catalyzes the first step in janthitremane biosynthesis via conversion of farnesyl pyrophosphate and isopentyl pyrophosphate into geranylgeranyl pyrophosphate (GGPP). Condensation of indole-3-glycerol phosphate with GGPP by the prenyl transferase janC then forms 3-geranylgeranylindole (3-GGI). The FAD-dependent monooxygenase janM performs epoxidation of 3-GGI to yield 13,14-epoxy-3-GGI. The terpene cyclase janB then produces emindole SB via cyclization of 13,14-epoxy-3-GGI which is further epoxidated by janM to yield 30,40-epoxyemindole SB. The terpene cyclase janA then catalyzes tetrahydropyran (THP) ring formation to form paspaline. Paspaline is subsequently converted to 13-desoxypaxilline by the cytochrome P450 monooxygenase janP, via beta-PC-M6 in a series of alpha-face oxidations. The cytochrome P450 monooxygenase janQ then carries out sequential beta-face oxidation steps of 13-desoxypaxilline to form paspalinine. The indole diterpene prenyltransferase janD then converts paspalinine into shearinine K which is substrate of FAD-linked oxidoreductase janO for oxidation and cyclization to generate shearinine A. Finally, shearinine A is converted to shearinine D by the cytochrome P450 monooxygenase janJ (Probable).
  Evidence for the pathway: experimental (PMID:26213965, PMID:27632559)
Member: Cytochrome P450 monooxygenase janP, gene janP, UniProt A0A0E3D8P0, EC 1.-.-.-
  Cofactors: heme
  Location: Membrane; Single-pass membrane protein
  Function: Cytochrome P450 monooxygenase; part of the gene cluster that mediates the biosynthesis of the indole diterpenes janthitremanes such as shearinine K or shearinine A (PubMed:26213965). Within the pathway, janP is able to catalyze multiple oxidation steps both at a single carbon atom and at different carbon atoms involving removal of the C-30 methyl group followed by C-10 oxidation to convert paspaline into 13-desoxypaxilline (By similarity). The geranylgeranyl diphosphate (GGPP) synthase janG catalyzes the first step in janthitremane biosynthesis via conversion of farnesyl pyrophosphate and isopentyl pyrophosphate into geranylgeranyl pyrophosphate (GGPP). Condensation of indole-3-glycerol phosphate with GGPP by the prenyl transferase janC then forms 3-geranylgeranylindole (3-GGI). The FAD-dependent monooxygenase janM performs epoxidation of 3-GGI to yield 13,14-epoxy-3-GGI. The terpene cyclase janB then produces emindole SB via cyclization of 13,14-epoxy-3-GGI which is further epoxidated by janM to yield 30,40-epoxyemindole SB. The terpene cyclase janA then catalyzes tetrahydropyran (THP) ring formation to form paspaline. Paspaline is subsequently converted to 13-desoxypaxilline by the cytochrome P450 monooxygenase janP, via beta-PC-M6 in a series of alpha-face oxidations. The cytochrome P450 monooxygenase janQ then carries out sequential beta-face oxidation steps of 13-desoxypaxilline to form paspalinine. The indole diterpene prenyltransferase janD then converts paspalinine into shearinine K which is substrate of FAD-linked oxidoreductase janO for oxidation and cyclization to generate shearinine A. Finally, shearinine A is converted to shearinine D by the cytochrome P450 monooxygenase janJ (Probable).
  Evidence for the pathway: experimental (PMID:26213965)
Member: Cytochrome P450 monooxygenase janQ, gene janQ, UniProt A0A0E3D8N7, EC 1.-.-.-
  Cofactors: heme
  Location: Membrane; Single-pass membrane protein
  Function: Cytochrome P450 monooxygenase; part of the gene cluster that mediates the biosynthesis of the indole diterpenes janthitremanes such as shearinine K or shearinine A (PubMed:26213965). Within the pathway, janQ catalyzes the oxidation steps that convert 13-desoxypaxilline into paspalinine (PubMed:27632559). The geranylgeranyl diphosphate (GGPP) synthase janG catalyzes the first step in janthitremane biosynthesis via conversion of farnesyl pyrophosphate and isopentyl pyrophosphate into geranylgeranyl pyrophosphate (GGPP). Condensation of indole-3-glycerol phosphate with GGPP by the prenyl transferase janC then forms 3-geranylgeranylindole (3-GGI). The FAD-dependent monooxygenase janM performs epoxidation of 3-GGI to yield 13,14-epoxy-3-GGI. The terpene cyclase janB then produces emindole SB via cyclization of 13,14-epoxy-3-GGI which is further epoxidated by janM to yield 30,40-epoxyemindole SB. The terpene cyclase janA then catalyzes tetrahydropyran (THP) ring formation to form paspaline. Paspaline is subsequently converted to 13-desoxypaxilline by the cytochrome P450 monooxygenase janP, via beta-PC-M6 in a series of alpha-face oxidations. The cytochrome P450 monooxygenase janQ then carries out sequential beta-face oxidation steps of 13-desoxypaxilline to form paspalinine. The indole diterpene prenyltransferase janD then converts paspalinine into shearinine K which is substrate of FAD-linked oxidoreductase janO for oxidation and cyclization to generate shearinine A. Finally, shearinine A is converted to shearinine D by the cytochrome P450 monooxygenase janJ (Probable).
  Evidence for the pathway: experimental (PMID:26213965, PMID:27632559)
